RHEA:14293: glucose 1-dehydrogenase (NAD(+))

Enzyme classification: EC 1.1.1.118, glucose 1-dehydrogenase (NAD(+)); EC 1.1.1.359, aldose 1-dehydrogenase [NAD(P)(+)]; EC 1.1.1.47, glucose 1-dehydrogenase [NAD(P)(+)]
Equation: D-glucose + NAD(+) = D-glucono-1,5-lactone + NADH + H(+)
Left side:
- D-glucose [D-glucopyranose]: CHEBI:4167; formula C6H12O6, charge 0; SMILES OC[C@H]1OC(O)[C@H](O)[C@@H](O)[C@@H]1O
- NAD(+) [NAD(1−)]: CHEBI:57540; formula C21H26N7O14P2, charge -1; SMILES NC(=O)c1ccc[n+]([C@@H]2O[C@H](COP(=O)([O-])OP(=O)([O-])OC[C@H]3O[C@@H](n4cnc5c(N)ncnc54)[C@H](O)[C@@H]3O)[C@@H](O)[C@H]2O)c1
Right side:
- D-glucono-1,5-lactone: CHEBI:16217; formula C6H10O6, charge 0; SMILES O=C1O[C@H](CO)[C@@H](O)[C@H](O)[C@H]1O
- NADH [NADH(2−)]: CHEBI:57945; formula C21H27N7O14P2, charge -2; SMILES NC(=O)C1=CN([C@@H]2O[C@H](COP(=O)([O-])OP(=O)([O-])OC[C@H]3O[C@@H](n4cnc5c(N)ncnc54)[C@H](O)[C@@H]3O)[C@@H](O)[C@H]2O)C=CC1
- H(+) [hydron]: CHEBI:15378; formula H, charge 1; SMILES [H+]
Reaction SMILES (left to right): OC[C@H]1OC(O)[C@H](O)[C@@H](O)[C@@H]1O.NC(=O)C1=CC=C[N+]([C@@H]2O[C@H](COP(=O)([O-])OP(=O)([O-])OC[C@H]3O[C@@H](N4C=NC5=C4N=CN=C5N)[C@H](O)[C@@H]3O)[C@@H](O)[C@H]2O)=C1>>O=C1O[C@H](CO)[C@@H](O)[C@H](O)[C@H]1O.NC(=O)C1=CN([C@@H]2O[C@H](COP(=O)([O-])OP(=O)([O-])OC[C@H]3O[C@@H](N4C=NC5=C4N=CN=C5N)[C@H](O)[C@@H]3O)[C@@H](O)[C@H]2O)C=CC1.[H+]
Status: approved, chemically balanced.
Gene Ontology function: GO:0047934 glucose 1-dehydrogenase (NAD+) activity
Cross-references: MetaCyc GLUCOSE-1-DEHYDROGENASE-NAD%2b-RXN; MetaCyc GLUCOSE-1-DEHYDROGENASE-RXN; KEGG R00300
Specific form of: an aldopyranose + NAD(+) = aldono-1,5-lactone + NADH + H(+) (RHEA:15917); D-glucose + A = D-glucono-1,5-lactone + AH2 (RHEA:24540)

Enzymes curated in Swiss-Prot (32 proteins, 20 organisms):
- Escherichia coli (strain K12): ygfF, Glucose 1-dehydrogenase YgfF (P52037; experimental; PMID:37963869)
- Haloferax mediterranei (strain ATCC 33500 / DSM 1411 / JCM 8866 / NBRC 14739 / NCIMB 2177 / R-4) (Halobacterium mediterranei): gdh, Glucose 1-dehydrogenase (Q977U7; experimental; PMID:11425479, PMID:8925901)
- Mus musculus (Mouse): H6pd, GDH/6PGL endoplasmic bifunctional protein (Q8CFX1; physiological direction left-to-right; experimental; PMID:4169027)
- Priestia megaterium (Bacillus megaterium): gdhB, Glucose 1-dehydrogenase B (P07999; experimental; PMID:6413208); gdhA, Glucose 1-dehydrogenase A (P10528; by similarity); gdhI, Glucose 1-dehydrogenase 1 (P39482; experimental; PMID:1629157); gdhII, Glucose 1-dehydrogenase 2 (P39483; experimental; PMID:1629157); gdhIII, Glucose 1-dehydrogenase 3 (P39484; experimental; PMID:1629157, PMID:22804868); gdhIV, Glucose 1-dehydrogenase 4 (P39485; experimental; PMID:1629157, PMID:22804868); Glucose 1-dehydrogenase (P40288; experimental; PMID:15933031)
- Saccharolobus solfataricus (Sulfolobus solfataricus): gdh, Glucose 1-dehydrogenase (O93715; experimental; PMID:12824170, PMID:3827812)
- Thermoplasma acidophilum (strain ATCC 25905 / DSM 1728 / JCM 9062 / NBRC 15155 / AMRC-C165): gdh, Glucose 1-dehydrogenase (P13203; experimental; PMID:2803257, PMID:8436115)
- Thermoproteus tenax (strain ATCC 35583 / DSM 2078 / JCM 9277 / NBRC 100435 / Kra 1): gdh, Glucose 1-dehydrogenase (Q703W7; experimental; PMID:9238103)
- Bacillus subtilis (strain 168): gdh, Glucose 1-dehydrogenase (P12310; by similarity); ycdF, Glucose 1-dehydrogenase 2 (P80869; by similarity)
- Caldivirga maquilingensis (strain ATCC 700844 / DSM 13496 / JCM 10307 / IC-167): gdh1, Glucose 1-dehydrogenase 1 (A8M8R2; by sequence model); gdh2, Glucose 1-dehydrogenase 2 (A8MAG0; by sequence model)
- Haloarcula marismortui (strain ATCC 43049 / DSM 3752 / JCM 8966 / VKM B-1809) (Halobacterium marismortui): gdh, Glucose 1-dehydrogenase (Q5V3L1; by sequence model)
- Halobacterium salinarum (strain ATCC 700922 / JCM 11081 / NRC-1) (Halobacterium halobium): gdh, Glucose 1-dehydrogenase (Q9HS17; by sequence model)
- Haloterrigena turkmenica (strain ATCC 51198 / DSM 5511 / JCM 9101 / NCIMB 13204 / VKM B-1734 / 4k) (Halococcus turkmenicus): gdh1, Glucose 1-dehydrogenase 1 (D2RW30; by sequence model); gdh2, Glucose 1-dehydrogenase 2 (D2S1F7; by sequence model)
- Homo sapiens (Human): H6PD, GDH/6PGL endoplasmic bifunctional protein (O95479; physiological direction left-to-right; by similarity)
- Metallosphaera sedula (strain ATCC 51363 / DSM 5348 / JCM 9185 / NBRC 15509 / TH2): gdh, Glucose 1-dehydrogenase (A4YGA7; by sequence model)
- Methanocella arvoryzae (strain DSM 22066 / NBRC 105507 / MRE50): gdh, Glucose 1-dehydrogenase (Q0W5A6; by sequence model)
- Methanocella paludicola (strain DSM 17711 / JCM 13418 / NBRC 101707 / SANAE): gdh, Glucose 1-dehydrogenase (D1YUK8; by sequence model)
- Oryctolagus cuniculus (Rabbit): H6PD, GDH/6PGL endoplasmic bifunctional protein (P56201; physiological direction left-to-right; by similarity)
- Picrophilus torridus (strain ATCC 700027 / DSM 9790 / JCM 10055 / NBRC 100828 / KAW 2/3): gdh1, Glucose 1-dehydrogenase 1 (Q6L1C8; by sequence model)
- Saccharolobus solfataricus (strain ATCC 35092 / DSM 1617 / JCM 11322 / P2) (Sulfolobus solfataricus): gdh1, Glucose 1-dehydrogenase 1 (Q7LYI9; by sequence model); gdh3, Glucose 1-dehydrogenase 3 (Q97U21; by sequence model); gdh2, Glucose 1-dehydrogenase 2 (Q97UH6; by sequence model)
- Vulcanisaeta moutnovskia (strain 768-28): gdh1, Glucose 1-dehydrogenase 1 (F0QUB3; by sequence model); gdh2, Glucose 1-dehydrogenase 2 (F0QYK7; by sequence model)

Literature: PMID:8436115, PMID:12824170, PMID:2803257, PMID:3827812, PMID:9238103, PMID:8925901, PMID:11425479
